Pathway: L-isoleucine biosynthesis
Organism: Mycobacterium leprae (strain TN)

Class: Amino-acid biosynthesis

Sub-pathway: 2-oxobutanoate from L-threonine
Step 1 of 1: L-threonine dehydratase biosynthetic IlvA, gene ilvA (ML1209), UniProt Q9X7F1, EC 4.3.1.19
  L-threonine = 2-oxobutanoate + NH4(+) [RHEA:22108]
  Cofactors: pyridoxal 5'-phosphate

Sub-pathway: L-isoleucine from 2-oxobutanoate
Step 1 of 4: Acetolactate synthase, gene ilvB (ML1696), UniProt O33112, EC 2.2.1.6
  2 pyruvate + H(+) = (2S)-2-acetolactate + CO2 [RHEA:25249]
  Cofactors: Mg(2+), thiamine diphosphate
Step 1 of 4: Acetolactate synthase small subunit, gene ilvH (ML1695), UniProt O33113, EC 2.2.1.6
  2 pyruvate + H(+) = (2S)-2-acetolactate + CO2 [RHEA:25249]
Step 2 of 4: Ketol-acid reductoisomerase (NADP(+)), gene ilvC (ML1694), UniProt O33114, EC 1.1.1.86
  (2R)-2,3-dihydroxy-3-methylbutanoate + NADP(+) = (2S)-2-acetolactate + NADPH + H(+) [RHEA:22068]
  (2R,3R)-2,3-dihydroxy-3-methylpentanoate + NADP(+) = (S)-2-ethyl-2-hydroxy-3-oxobutanoate + NADPH + H(+) [RHEA:13493]
  Cofactors: Mg(2+)
  Evidence for the pathway: by sequence model
Step 3 of 4: Dihydroxy-acid dehydratase, gene ilvD (ML2608), UniProt O06069, EC 4.2.1.9
  (2R)-2,3-dihydroxy-3-methylbutanoate => 3-methyl-2-oxobutanoate + H2O [RHEA:24809]
  (2R,3R)-2,3-dihydroxy-3-methylpentanoate => (S)-3-methyl-2-oxopentanoate + H2O [RHEA:27694]
  Cofactors: [2Fe-2S] cluster, Mg(2+)
  Evidence for the pathway: by sequence model
Step 4 of 4: Probable branched-chain-amino-acid aminotransferase, gene ilvE (ML0866), UniProt O32954, EC 2.6.1.42
  L-leucine + 2-oxoglutarate = 4-methyl-2-oxopentanoate + L-glutamate [RHEA:18321]
  L-isoleucine + 2-oxoglutarate = (S)-3-methyl-2-oxopentanoate + L-glutamate [RHEA:24801]
  L-valine + 2-oxoglutarate = 3-methyl-2-oxobutanoate + L-glutamate [RHEA:24813]
  Cofactors: pyridoxal 5'-phosphate
